NOTCH4 (notch 4)
Signalling relations curated in SPIKE. Organism: Homo sapiens.

- Member of: NOTCH (family)
- Upstream: MIR181C inhibits (-) NOTCH4. Luciferase activity assay [Hashimoto 2010, PMID 20080834]
- Upstream: FBXW7 inhibits (-) NOTCH4 by ubiquitination. In mice [Mao 2004, PMID 15592418]
- Interacts with: MAML2 [PMID 12370315]; FBXW7 [PMID 11585921]; PSEN1 [PMID 11518718]; PSEN2 [PMID 11518718]; RBPJ [PMID 11518718]; MAML3 [PMID 12370315]; MAML1 [PMID 11101851]; DLL4 [PMID 12814948]